Pathway figure: KEGG Pathway for flagellar assembly in C
Paper: RNAseq Reveals Complex Response of Campylobacter jejuni to Ovine Bile and In vivo Gallbladder Environment. Amanda J. Kreuder, et al. Front Microbiol. 2017;8:940. PMC5447181, Figure 4
Possible Homo sapiens genes, matched automatically to the figure's text: CFLAR, KNTC1, FLII, FGA

Caption: KEGG Pathway for flagellar assembly in C. jejuni. Multiple genes responsible for flagellar assembly were observed to be upregulated in the gallbladder condition only; image depicts 24 h in the in vivo gallbladder environment (increased differential expression denoted by red highlight).
